Graphical representation of the five candidate pathways and their significantly contributing genes
Genome-wide analysis of therapeutic response uncovers molecular pathways governing tamoxifen resistance in ER+ breast cancer. Sarra M. Rahem, et al. EBioMedicine. 2020 Nov;61:103047. PMC7585053, F3

Graphical representation of the five candidate pathways and their significantly contributing genes. Network-based representation of the five candidate pathways. Selected genes shown (brown nodes) correspond to genes that contribute to significant enrichment of each pathway in the patient single-sample signatures. Node sizes represent number of times each gene appears in the leading edge in the single-sample pathway enrichment analysis (i.e., indicating significant changes in activity of this pathway across Training cohort).

Text mining of the figure suggests these Homo sapiens genes: PDHA1, BCAT1, EIF2AK3, VARS2, PPP1CA, LARS2, AP2A2, PDHB, GSK3B, BCAT2, IARS2, EIF5, DNM1, SH3GL2, AP2A1, CLTA, AP2S1, AP2M1, SSNA1, CLTC, YWHAG, TUBG1, NGF, PPP2R1A, PLK1, DCTN1, DYNLL1, CEP70, PRKACA, MAPRE1, GTF3C4, NDE1, GTF3C2, SF, ODF2, BDP1, BRF1, CETN2, POLR2H, CEP63, PCNT, TUBB, NEK2, TBP, POLR2E, PLK4, YWHAE, POLR3B, GTF3C3
